Pathway figure: Simplified signaling pathway for muscle hypertrophy
Paper: Differential Muscle Hypertrophy Is Associated with Satellite Cell Numbers and Akt Pathway Activation Following Activin Type IIB Receptor Inhibition in Mtm1 p.R69C Mice. Michael W. Lawlor, et al. Am J Pathol. 2014 Jun;184(6):1831-1842. PMC4044712, F5
Automatic matches of the figure's words to Homo sapiens gene names (unchecked): RPS6KB2, RPS6KA2, RPS6KA3, RPS6, RPS6KA4, RPS6KA5, RPS6KA1, MAPK3, RPS6KB1, RPS6KA6, AKT1, AKT3, MAPK1, AKT2, EEF2K

Caption: Simplified signaling pathway for muscle hypertrophy. Elements of the Akt and ERK pathways evaluated in the present study are shown.
